A human disease entry

[Genes]
* p53 (mutation) (tumor protein p53)
* Bcl-6 (mutation) (BCL6 transcription repressor)
* Cyclin D1 (overexpression) (cyclin D1)

[Drugs]
* Cladribine
* Moxetumomab pasudotox
* Pentostatin
* Interferon alfa-2b

This disease is Hairy cell leukemia.
KEGG disease H00006
Category: Cancer

Hairy cell Leukemia (HCL) is a chronic lymphoproliferative disorder that is defined, according to the WHO classification, as a mature (peripheral) B-cell neoplasm. HCL accounts for between 2-3% of all leukemia cases, with about 600 new cases diagnosed in the U.S. each year. With regard to genetic abnormalities of potential pathogenetic importance in HCL, only a few have been described. Mutations of p53 and Bcl-6 have been reported in about one-third of cases, but their functional significance is unclear. Over-expression of cyclin D1, an important cell cycle regulator, has been reported in cases of HCL as well as mantle cell lymphoma (MCL) and in a few cases of chronic lymphocytic leukemia among lymphoid malignancies.

[Parent group]
* Non-Hodgkin lymphoma

[Classification]
* Human diseases in ICD-11 classification > 02 Neoplasms > Neoplasms of haematopoietic or lymphoid tissues > Mature B-cell neoplasms > 2A82  Mature B-cell neoplasm with leukaemic behaviour
* Tumor markers [br08442.html]

[Cross-references]
* ICD-11: 2A82.2
* MeSH: D007943

[References]
* Zuzel M and Cawley JC. The biology of hairy cells. Best Pract Res Clin Haematol 16:1-13 (2003) PMID:12670461 [gene, tumor type]
